Pathway figure: Androgen Receptor Requires JunD as a Co-activator to Switch on an Oxidative Stress Generation Pathway in Prostate Cancer Cells
Paper: Androgen Receptor Requires JunD as a Co-activator to Switch on an Oxidative Stress Generation Pathway in Prostate Cancer Cells. Farideh Mehraein-Ghomi, et al. Cancer Res. ;70(11):4560-4568. PMC2909607, F6
Candidate Homo sapiens genes, from OCR of the figure and alias matching: JUND, SAT1, AR

Caption: APAO:N’-acetylpolyamine oxidase; H2O2:hydrogen peroxide
